Pathway figure: The tocopherol biosynthetic pathway in Arabidopsis and its P
Paper: A Role for Tocopherol Biosynthesis in Arabidopsis Basal Immunity to Bacterial Infection. Elia Stahl, et al. Plant Physiol. 2019 Nov;181(3):1008-1028. PMC6836838, F1
Candidate Homo sapiens genes, from OCR of the figure and alias matching: SLC16A10, TYR, HPPD

Caption: The tocopherol biosynthetic pathway in Arabidopsis and its P. syringae-triggered induction in leaves. Tyr, l-Tyr. In Arabidopsis, TAT1 and HPPD are localized in the cytosol, while other tocopherol pathway enzymes are in the chloroplast (). The coloring of the tocopherol biosynthetic genes represents their degree of regulation in response to P. syringae inoculation (red, strongly up-regulated; orange, moderately up-regulated; black, no significant change; green, down-regulated). The coloring of the frames surrounding the metabolites indicates the degree of pathogen-induced metabolite accumulation (red, strong; orange, moderate; gray, no significant change), and the frame line widths illustrate the absolute levels of the metabolites in inoculated leaves of wild-type plants.
